urate conversion to allantoin I

Organisms with evidence: Mus musculus, Delftia acidovorans, Danio rerio, Glycine max, Chlamydomonas reinhardtii, Arabidopsis thaliana
Source: PlantCyc 17.0

Steps:
1. urate + dioxygen + H2O => (S)-5-hydroxyisourate + hydrogen peroxide (EC 1.7.3.3; URATE-OXIDASE-RXN)
   enzyme: urate hydroxylase [Glycine max], encoded by G-10284; inhibited by xanthine (competitive); evidence: PMID 6685457, 16667995, 16453488, 9125493. Note: The factor-independent urate hydroxylase from Glycine max has been purified 45-fold to a near-homogeneous state. The enzyme catalyzes the conversion of urate to 5-hydroxyisourate which is then converted to allantoin via 5-hydroxy-2-oxo-4-ureido-2,5-dihydro-1H imidazole-5-carboxylate. The reaction, which generates hydrogen peroxide, is carried out in the peroxisomes of uninfected cells of root nodules [PMID 7201988, 16593585]. The enzyme was initially reported to exist as either a monomer or a dimer but later shown to form a homotetramer. It contains one copper atom per subunit, but apparently the copper is not covalently bound, and its kinetic mechanism has been determined. The enzyme has been cloned and expressed successfully in E. coli.
2. (S)-5-hydroxyisourate + H2O => (S)-2-oxo-4-hydroxy-4-carboxy-5-ureidoimidazoline + H+ (EC 3.5.2.17; 3.5.2.17-RXN)
   enzyme: hydroxyisourate hydrolase [Glycine max], encoded by HIUHase; evidence: PMID 10567345, 12481089. Note: It has previously been thought that allantoin is the product of the reaction catalyzed by factor-independent urate hydroxylase. However, it has established that factor-independent urate hydroxylase catalyzes the conversion of urate to 5-hydroxyisourate. 5-hydroxyisourate is relatively unstable, and in vitro decomposes to yield allantoin, but this is unlikely to be the physiologically relevant mechanism of allantoin formation because its half-life is approximately 20 min and its decomposition yields racemic allantoin, while organisms contain mostly the S-allantoin enantiomer. An enzyme that catalyzes the hydrolysis of the N1-C6 bond of 5-hydroxyisourate, forming 5-hydroxy-2-oxo-4-ureido-2,5-dihydro-1H imidazole-5-carboxylate, has been discovered and isolated from Glycine max. It is assumed that the product of this reaction forms allantoin spontaneously. The gene encoding the enzyme has been cloned and expressed in E. coli and was active. The recombinant enzyme was purified to homogeneity. The enzyme shows considerable homology with members of the β-glucosidase family of enzymes. Transcripts could be detected in leaves, stems, roots, and nodules, but were more abundant in nodules than in other tissues. Immunogold electron microscopy showed that the enzyme is present in the peroxisomes.
   enzyme: hydroxyisourate hydrolase [Arabidopsis thaliana], gene not recorded (protein S-allantoin synthase); located in peroxisome; evidence: PMID 17567580, 20167108, 20511299. Note: S-allantoin synthase from Arabidopsis thaliana col is a bifunctional enzyme that catalyzes the last two steps in the pathway converting urate to S-allantoin based on in vitro assays using a recombinant enzyme [PMID 20167108, 20511299]. While most organisms have two separate genes for these two enzymes, in Arabidopsis thaliana col the genes have fused to encode a single polypeptide [PMID 17567580, 20167108, 20511299]. The decarboxylase portion of the enzyme was amplified and used to produce a stand-alone decarboxylase enzyme. It was crystalized in the presence of S-allantoin, and the crystal structure was solved at a resolution of 2.5 Å. The OHCU decarboxylase portion of the protein formed a dimer in this crystal. However, later gel filtration chromatography experiments using a recombinant version of the full-length protein suggested that it forms a homotetramer. TTL is different from other known decarboxylases in having no metal cofactors. A mechanism explaining the ability of the enzyme to produce only the S enantiomer of allantoin has been proposed. Two alternatively spliced versions of the TTL transcript give rise to two proteins with different subcellular localizations: a longer peroxisomally-targeted protein (AT5G58220.1) and a slightly shorter cytoplasmic protein (AT5G58220.3). Both have roughly equivalent enzymatic activity in vitro, but, allantoin biosynthesis is believed to occur in the peroxisome. These alternative splice forms appear to have been conserved throughout angiosperms. The protein and nucleotide sequences linked to this protein refer to the peroxisomal splice variant (AT5G58220.1).
3. H+ + (S)-2-oxo-4-hydroxy-4-carboxy-5-ureidoimidazoline => (S)-(+)-allantoin + CO2 (EC 4.1.1.97; RXN-6201)
   enzyme: OHCU decarboxylase [Arabidopsis thaliana], gene not recorded (protein S-allantoin synthase); located in peroxisome; evidence: PMID 17567580, 20167108, 20511299. Note: S-allantoin synthase from Arabidopsis thaliana col is a bifunctional enzyme that catalyzes the last two steps in the pathway converting urate to S-allantoin based on in vitro assays using a recombinant enzyme [PMID 20167108, 20511299]. While most organisms have two separate genes for these two enzymes, in Arabidopsis thaliana col the genes have fused to encode a single polypeptide [PMID 17567580, 20167108, 20511299]. The decarboxylase portion of the enzyme was amplified and used to produce a stand-alone decarboxylase enzyme. It was crystalized in the presence of S-allantoin, and the crystal structure was solved at a resolution of 2.5 Å. The OHCU decarboxylase portion of the protein formed a dimer in this crystal. However, later gel filtration chromatography experiments using a recombinant version of the full-length protein suggested that it forms a homotetramer. TTL is different from other known decarboxylases in having no metal cofactors. A mechanism explaining the ability of the enzyme to produce only the S enantiomer of allantoin has been proposed. Two alternatively spliced versions of the TTL transcript give rise to two proteins with different subcellular localizations: a longer peroxisomally-targeted protein (AT5G58220.1) and a slightly shorter cytoplasmic protein (AT5G58220.3). Both have roughly equivalent enzymatic activity in vitro, but, allantoin biosynthesis is believed to occur in the peroxisome. These alternative splice forms appear to have been conserved throughout angiosperms. The protein and nucleotide sequences linked to this protein refer to the peroxisomal splice variant (AT5G58220.1).

Genes (2): G-10284, HIUHase

Identifier: PWY-5691
Pathway class: Urate Degradation
Part of: superpathway of purines degradation in plants; ureide biosynthesis
Linked pathways: (S)-(+)-allantoin -> Allantoin Degradation
Expected taxonomic range: Bacteria; Eukaryota
References: PMID 6685457, 20511299, 12481089, 20167108, 11891236, 16317038, 16462750, 10567345, 17567580

Summary:
The purine degradation pathway plays an important role in nitrogen metabolism in most organisms. The final product of de novo purine biosynthesis, IMP, is degraded through sequential enzymatic steps into urate, which contains a high level of nitrogen [PMID 11891236] (see purine nucleotides degradation I (plants)). In most organisms, including some bacteria, plants, and certain animals, urate is metabolized via a common pathway, producing the stereospecific form (S)-(+)-allantoin as the final product [PMID 16317038]. Some organisms that are not able to degrade urate include humans, apes, birds and reptiles [PMID 16462750]. It has previously been thought that allantoin is formed from urate in a single step, catalyzed by sepiapterin reductase. However, it is now established that the process involves three different enzymes [PMID 16462750]. In the first step of the pathway factor-independent urate hydroxylase catalyzes the conversion of urate to 5-hydroxyisourate. 5-hydroxyisourate is relatively unstable, and indeed decomposes in vitro to yield allantoin. However, this spontaneous reaction is unlikely to be physiologically relevant, because spontaneous decomposition yields racemic allantoin, while organisms contain mostly the (S)-(+)-allantoin enantiomer. An enzyme that catalyzes the hydrolysis of the N1-C6 bond of 5-hydroxyisourate, forming 2-oxo-4-hydroxy-4-carboxy-5-ureidoimidazoline, has been discovered and isolated from Glycine max [PMID 10567345]. An enzyme that catalyzes the decarboxylation of 2-oxo-4-hydroxy-4-carboxy-5-ureidoimidazoline to (S)-(+)-allantoin was first discovered in mouse [PMID 16462750] and later purified from Arabidopsis thaliana col[PMID 20167108, 20511299] and Bacillus subtilis [PMID 17567580]. This pathway is part of various metaboilc processes, including both degradative pathways, such as the degradation of purines to glyoxylate and urea or ammonia, and biosynthetic pathways, such as the plant biosynthesis of ureides, which is part of the mechanism used by tropical legumes to trasport the nitrogen fixed by their bacterial symbionts in the root nodules to the rest of the plant (see ureide biosynthesis).
